Thiamine
Mus musculus, Comparative Toxicogenomics Database, MeSH D013831

Thiamine results in increased expression of mRNA:
- Aqp7 (PMID 31419397)
- Nqo1 (PMID 29860433)

Interactions in context:
- Thiamine inhibits the reaction [citreoviridin results in decreased phosphorylation of AKT1 protein] (PMID 31419397)
- Thiamine inhibits the reaction [citreoviridin results in decreased expression of AQP7 mRNA] (PMID 31419397)
- Thiamine inhibits the reaction [citreoviridin results in increased expression of BAX protein] (PMID 31419397)
- Thiamine inhibits the reaction [citreoviridin results in decreased expression of BCL2 protein] (PMID 31419397)
- Thiamine inhibits the reaction [citreoviridin results in increased secretion of [CKM protein binds to CKB protein]] (PMID 31419397)
- Thiamine inhibits the reaction [citreoviridin results in decreased expression of FABP4 mRNA] (PMID 31419397)
- Thiamine inhibits the reaction [citreoviridin results in increased expression of MAP1LC3B protein modified form] (PMID 31419397)
- NFE2L2 protein affects the reaction [Thiamine results in increased expression of NQO1 mRNA] (PMID 29860433)
- [4-(N-methyl-N-nitrosamino)-1-(3-pyridyl)-1-butanone results in decreased expression of SLC19A2 protein] which results in decreased uptake of Thiamine (PMID 24244374)
- SLC19A2 protein results in increased uptake of Thiamine (PMID 24244374)
- [4-(N-methyl-N-nitrosamino)-1-(3-pyridyl)-1-butanone results in decreased expression of SLC19A3 protein] which results in decreased uptake of Thiamine (PMID 24244374)
- SLC19A3 protein results in increased uptake of Thiamine (PMID 24244374)
- Thiamine inhibits the reaction [Diethylhexyl Phthalate results in increased expression of SLC2A2 mRNA] (PMID 31706747)
- Thiamine inhibits the reaction [citreoviridin results in decreased expression of SQSTM1 protein] (PMID 31419397)
- Thiamine inhibits the reaction [citreoviridin results in increased secretion of TNNT2 protein] (PMID 31419397)

Effects on cell and tissue processes:
- Thiamine inhibits the reaction [Diethylhexyl Phthalate results in increased negative regulation of high-density lipoprotein particle clearance], in Blood, Plasma (PMID 31706747)
- Thiamine inhibits the reaction [citreoviridin results in increased positive regulation of autophagosome assembly], in Heart (PMID 31419397)
- Thiamine inhibits the reaction [Diethylhexyl Phthalate results in increased positive regulation of cholesterol biosynthetic process], in Blood, Plasma (PMID 31706747)
- Thiamine inhibits the reaction [Diethylhexyl Phthalate results in increased positive regulation of triglyceride biosynthetic process], in Blood, Plasma (PMID 31706747)
- [tris(chloroethyl)phosphate affects thiamine metabolic process] which results in increased abundance of Thiamine, in Liver (PMID 35780845)
- [Glyphosate affects thiazole metabolic process] which results in decreased abundance of Thiamine, in Testis (PMID 37087751)
